Caption: Profibrotic function of galectin-3 in chronic liver disease. HSCs are essential to the production of ECM in liver fibrogenesis. They are stimulated through hepatocyte apoptosis and engulf apoptotic bodies through galectin-3 mediated integrin interactions. The central profibrotic pathway involves TGFβ and is augmented through galectin-3. Galectin-3 recruits immune cells through endothelial/LSEC modifications, stimulates macrophages through TLR4 signaling and NLRP inflammasome activation, resulting in a proinflammatory phenotype that further stimulates HSCs. In the ECM, galectin-3 cross-links glycosylated components to form lattice structures by polymerization, stabilizing the ECM. Created with https:BioRender.com. Hammerich, (L) (2025) https://BioRender.com/dwyo3hk
Paper: The Role of Galectin-3 in Liver Inflammation and Fibrosis. Isabella Lurje, et al. J Inflamm Res. 2026;19(NA). PMC12998635, F3
Pathway figure: Profibrotic function of galectin-3 in chronic liver disease
